Compound: 6-(2-[N-Acetyl-beta-D-glucosaminyl]-alpha-D-mannosyl)-beta-D-mannosyl-R
KEGG compound C04944

[Properties]
- Formula: C20H34NO16R

[Reactions]
- UDP-N-acetyl-alpha-D-glucosamine + 6-(2-[N-Acetyl-beta-D-glucosaminyl]-alpha-D-mannosyl)-beta-D-mannosyl-R <=> UDP + 6-(2,6-Bis[N-acetyl-beta-D-glucosaminyl]-alpha-D-mannosyl)-beta-D-mannosyl-R (R04665, EC 2.4.1.155)
- UDP-N-acetyl-alpha-D-glucosamine + 6-(alpha-D-Mannosyl)-beta-D-mannosyl-R <=> UDP + 6-(2-[N-Acetyl-beta-D-glucosaminyl]-alpha-D-mannosyl)-beta-D-mannosyl-R (R07258, EC 2.4.1.143)

[Comment]
- Generic compound in reaction hierarchy

[Cross-references]
- PubChem: 7485
- ChEBI: 17182
